Alanine, aspartate and glutamate metabolism in Ligilactobacillus salivarius DSM 20555 = ATCC 11741
Subsystem of Koduru2022 - Lactobacillus salivarius ATCC 11741 (BioModels MODEL2210190008), a genome-scale metabolic model of Ligilactobacillus salivarius DSM 20555 = ATCC 11741. It holds 19 reactions and 22 genes.

- D-Aspartate <=> L-Aspartate in the cytoplasm. aspartase racemase (EC 5.1.1.13), encoded by COBRAProtein77 [HMPREF0545_RS08850].
- L-Aspartate + ATP + L-Citrulline => AMP + N(omega)-(L-Arginino)succinate + H+ + Diphosphate in the cytoplasm. argininosuccinate synthase (EC 6.3.4.5), encoded by COBRAProtein66 [HMPREF0545_RS02195].
- L-Aspartate + ATP + L-Glutamine + H2O => AMP + L-Asparagine + L-Glutamate + H+ + Diphosphate in the cytoplasm. asparagine synthase (glutamine-hydrolysing) (EC 6.3.5.4), encoded by COBRAProtein71 [HMPREF0545_RS08815].
- L-Asparagine + H2O => L-Aspartate + Ammonium in the cytoplasm. L-asparaginase (EC 3.5.1.1), encoded by COBRAProtein70 [HMPREF0545_RS06055].
- L-Aspartate + ATP + Ammonium => AMP + L-Asparagine + H+ + Diphosphate in the cytoplasm. asparagine synthetase (EC 6.3.1.1), encoded by COBRAProtein72 [HMPREF0545_RS05190].
- L-Aspartate + Carbamoyl phosphate => N-Carbamoyl-L-aspartate + H+ + Phosphate in the cytoplasm. aspartate carbamoyltransferase (EC 2.1.3.2), encoded by COBRAProtein75 [HMPREF0545_RS02450].
- L-Aspartate => Fumarate + Ammonium in the cytoplasm. L-aspartase (EC 4.3.1.1), encoded by COBRAProtein78 [HMPREF0545_RS09250].
- 2-Oxoglutarate + L-Aspartate <=> L-Glutamate + Oxaloacetate in the cytoplasm. aspartate transaminase (EC 2.6.1.1), encoded by COBRAProtein79 [HMPREF0545_RS03860].
- 2-Oxoglutarate + L-Tryptophan <=> L-Glutamate + Indolepyruvate in the cytoplasm. aromatic-amino-acid transaminase (Trp: aKG) (EC 2.6.1.27), encoded by COBRAProtein54 [HMPREF0545_RS04250].
- ATP + L-Glutamate + Ammonium => ADP + L-Glutamine + H+ + Phosphate in the cytoplasm. glutamine synthetase (EC 6.3.1.2), encoded by COBRAProtein241 [HMPREF0545_RS03200] or COBRAProtein240 [HMPREF0545_RS03195].
- L-Glutamine + H2O => L-Glutamate + Ammonium in the cytoplasm. glutaminase (EC 3.5.1.2), encoded by (COBRAProtein97 [HMPREF0545_RS02440] and COBRAProtein96 [HMPREF0545_RS02435]) or COBRAProtein551 [HMPREF0545_RS03340] or COBRAProtein36 [HMPREF0545_RS09050] or COBRAProtein117 [HMPREF0545_RS02015].
- L-Glutamate + H2O + NADP+ <=> 2-Oxoglutarate + H+ + NADPH + Ammonium in the cytoplasm. glutamate dehydrogenase (NADP) (EC 1.4.1.4), encoded by COBRAProtein247 [HMPREF0545_RS09395].
- 2-Oxoglutarate + D-Alanine <=> D-Glutamate + Pyruvate in the cytoplasm. D-alanine transaminase (EC 2.6.1.21), encoded by COBRAProtein544 [HMPREF0545_RS07285].
- 2-Oxoglutarate + L-Alanine <=> L-Glutamate + Pyruvate in the cytoplasm. L-alanine transaminase (EC 2.6.1.2), encoded by COBRAProtein589 [HMPREF0545_RS00995].
- L-Aspartate + H2O + O2 => Hydrogen peroxide + Ammonium + Oxaloacetate in the cytoplasm. L-aspartate oxidase (EC 1.4.3.16), encoded by COBRAProtein449 [HMPREF0545_RS09255].
- L-Aspartate + O2 => Hydrogen peroxide + H+ + Iminoaspartate in the cytoplasm. L-aspartate oxidase (EC 1.4.3.16), encoded by COBRAProtein449 [HMPREF0545_RS09255].
- H2O + NAD+ + Succinic semialdehyde => 2 H+ + NADH + Succinate in the cytoplasm. succinate-semialdehyde dehydrogenase (NAD) (EC 1.2.1.24), encoded by COBRAProtein59 [HMPREF0545_RS09390].
- H2O + NADP+ + Succinic semialdehyde => 2 H+ + NADPH + Succinate in the cytoplasm. succinate-semialdehyde dehydrogenase (NADP) (EC 1.2.1.16), encoded by COBRAProtein59 [HMPREF0545_RS09390].
- L-Alanine + H2O + NAD+ => H+ + NADH + Ammonium + Pyruvate in the cytoplasm. L alanine dehydrogenase (EC 1.4.1.1), encoded by COBRAProtein532 [HMPREF0545_RS01010].

Genes: COBRAProtein54, COBRAProtein66, COBRAProtein70, COBRAProtein71, COBRAProtein72, COBRAProtein75, COBRAProtein77, COBRAProtein78, COBRAProtein79, COBRAProtein241, COBRAProtein240, COBRAProtein247, COBRAProtein59, COBRAProtein532, COBRAProtein544, COBRAProtein449, COBRAProtein97, COBRAProtein96, COBRAProtein551, COBRAProtein36, COBRAProtein117, COBRAProtein589